MNXR183397: an aldopyranose:NAD+ 1-oxidoreductase

Reaction: NADH (MNXM10) + Aldono-1,5-lactone (MNXM1100357) = Aldopyranose (MNXM1100362) + NAD(+) (MNXM8)
Not balanced or not checked.
Compounds:
- NADH (MNXM10; chebi:57945), C21H27N7O14P2, charge -2, SMILES NC(=O)C1=CN([C@@H]2O[C@H](COP(=O)([O-])OP(=O)([O-])OC[C@H]3O[C@@H](N4C=NC5=C4N=CN=C5N)[C@H](O)[C@@H]3O)[C@@H](O)[C@H]2O)C=CC1
- Aldono-1,5-lactone (MNXM1100357; seedM:cpd31228), C5H7O5*, charge 0, SMILES [*]C1OC(=O)C(O)C(O)C1O
- Aldopyranose (MNXM1100362; seedM:cpd31259)
- NAD(+) (MNXM8; chebi:57540), C21H26N7O14P2, charge -1, SMILES NC(=O)C1=CC=C[N+]([C@@H]2O[C@H](COP(=O)([O-])OP(=O)([O-])OC[C@H]3O[C@@H](N4C=NC5=C4N=CN=C5N)[C@H](O)[C@@H]3O)[C@@H](O)[C@H]2O)=C1

The same reaction in each source database:
- ModelSEED rxn40226 (an aldopyranose:NAD+ 1-oxidoreductase): NAD + Aldopyranose = NADH + H+ + Aldono-1,5-lactone
